Organism: Homo sapiens
Source: UniProt family, subfamily

Members (4):
1. ABCD1, ABCD2, ABCD3, ABCD4

Category: Peroxisomal fatty acyl CoA transporter (TC 3.A.1.203)